Pathway: adenosylcobalamin biosynthesis
Organism: Rhodococcus opacus (strain B4)

Class: Cofactor biosynthesis

Member: Cobyric acid synthase, gene cobQ (ROP_66390), UniProt C1B2W9
  Function: Catalyzes amidations at positions B, D, E, and G on adenosylcobyrinic A,C-diamide. NH(2) groups are provided by glutamine, and one molecule of ATP is hydrogenolyzed for each amidation.
  Evidence for the pathway: by sequence model
